SAFB2 (scaffold attachment factor B2)
Homo sapiens, CollecTRI2

Regulator class: DNA-binding transcription factor
Content: signed links from curated resources and from text mining of abstracts (ExTRI2); counts in brackets are statements of an increase or a decrease

Repressed targets (3):
- NFAT5 (nuclear factor of activated T cells 5): ExTRI2 (0 up, 2 down); PMID 36652182
- SAFB (scaffold attachment factor B): ExTRI2; PMID 26273616
- XIST (X inactive specific transcript): ExTRI2; PMID 35585273
